Map3k4 (MGI:MGI:1346875)
Organism: Mus musculus
Type: Gene Ontology causal activity model

Annotated activities:
- Map3k4 acts causally upstream of or within regulation of gene expression [mutant phenotype: PMID 19289495]
- Map3k4 acts causally upstream of or within male germ-line sex determination [mutant phenotype: PMID 6855886]
- Map3k4 acts causally upstream of or within chorionic trophoblast cell differentiation [mutant phenotype: PMID 19289495]
- Map3k4 acts causally upstream of or within positive regulation of JUN kinase activity [mutant phenotype: PMID 12878610]
- Map3k4 acts causally upstream of or within placenta development [mutant phenotype: PMID 19289495]
- Map3k4 acts causally upstream of or within determination of dorsal identity [sequence orthology: PMID 17681137]
- Map3k4 has protein binding [physical interaction: PMID 17681137]
- Map3k4 has protein binding; input Axin1 [physical interaction: PMID 12878610]